1-Phenanthrol (cpd08284) in ModelSEED biochemistry

formula C14H10O, charge 0, mass 194.0; SMILES Oc1cccc2c1ccc1ccccc12; InChIKey GTBXZWADMKOZQJ-UHFFFAOYSA-N

Synonyms: 1-Hydroxyphenanthrene

KEGG C11432

Formed in:
- NADH + O2 + H+ + Phenanthrene => H2O + NAD + 1-Phenanthrol (rxn03927, EC 1.14.13.-)
- Phenanthrene-1,2-oxide => 1-Phenanthrol (rxn03928)
Consumed in:
- 1-Phenanthrol + CH3-R <=> 1-Methoxyphenanthrene + R (rxn06948, EC 2.1.1.-)